Pyruvate metabolism in Lactiplantibacillus plantarum JDM1
Subsystem of Koduru2022 - Lactobacillus plantarum JDM1 (BioModels MODEL2210190007), a genome-scale metabolic model of Lactiplantibacillus plantarum JDM1. It holds 19 reactions and 28 genes.

- Ethanol + Nicotinamide adenine dinucleotide <=> Acetaldehyde + H+ + Nicotinamide adenine dinucleotide - reduced in the cytosol. alcohol dehydrogenase (ethanol: NAD) (EC 1.1.1.1), encoded by COBRAProtein9 [JDM1_RS07045] or COBRAProtein22 [JDM1_RS14730] or COBRAProtein11 [JDM1_RS11620].
- Acetaldehyde + Coenzyme A + Nicotinamide adenine dinucleotide <=> Acetyl-CoA + H+ + Nicotinamide adenine dinucleotide - reduced in the cytosol. acetaldehyde dehydrogenase (acetylating) (EC 1.2.1.10), encoded by COBRAProtein22 [JDM1_RS14730] or COBRAProtein21 [JDM1_RS01430].
- S-Acetyldihydrolipoamide + Coenzyme A <=> Acetyl-CoA + Dihydrolipoamide in the cytosol. pyruvate dehydrogenase (dihydrolipoamide) reversible (EC 2.3.1.12), encoded by COBRAProtein42 [JDM1_RS08980].
- Coenzyme A + Pyruvate <=> Acetyl-CoA + Formate in the cytosol. Formate C-acetyltransferase (EC 2.3.1.54), encoded by (COBRAProtein546 [JDM1_RS13365] and COBRAProtein545 [JDM1_RS13360]) or (COBRAProtein543 [JDM1_RS10500] and COBRAProtein544 [JDM1_RS10510]).
- Acetyl-CoA + Phosphate <=> Acetyl phosphate + Coenzyme A in the cytosol. phosphotransacetylase (EC 2.3.1.8), encoded by COBRAProtein632 [JDM1_RS03360].
- Acetyl phosphate + H2O => Acetate + H+ + Phosphate in the cytosol. acylphosphatase (EC 3.6.1.7), encoded by COBRAProtein52 [JDM1_RS06570].
- Dihydrolipoamide + Nicotinamide adenine dinucleotide <=> H+ + Lipoamide + Nicotinamide adenine dinucleotide - reduced in the cytosol. Pyruvate dehydrogenase (dihydrolipoamide dehydrogenase) reversible (EC 1.8.1.4), encoded by COBRAProtein41 [JDM1_RS08975].
- H+ + Lipoamide + Pyruvate => S-Acetyldihydrolipoamide + CO2 in the cytosol. pyruvate dehydrogenase (acetyl-transferring) (EC 1.2.4.1), encoded by COBRAProtein43 [JDM1_RS08985] and COBRAProtein44 [JDM1_RS08990].
- Acetaldehyde + H2O + Nicotinamide adenine dinucleotide => Acetate + 2 H+ + Nicotinamide adenine dinucleotide - reduced in the cytosol. aldehyde dehydrogenase (acetaldehyde, NAD) (EC 1.2.1.3), encoded by COBRAProtein21 [JDM1_RS01430].
- L-Lactate <=> D-Lactate in the cytosol. lactate racemase (EC 5.1.2.1), no gene assigned.
- D-Lactate + Nicotinamide adenine dinucleotide <=> H+ + Nicotinamide adenine dinucleotide - reduced + Pyruvate in the cytosol. D-lactate dehydrogenase (EC 1.1.1.28), encoded by COBRAProtein427 [JDM1_RS08575].
- L-Lactate + Nicotinamide adenine dinucleotide <=> H+ + Nicotinamide adenine dinucleotide - reduced + Pyruvate in the cytosol. L-lactate dehydrogenase (EC 1.1.1.27), encoded by COBRAProtein430 [JDM1_RS04530] or COBRAProtein428 [JDM1_RS02140] or COBRAProtein429 [JDM1_RS04455] or COBRAProtein431 [JDM1_RS08970].
- ATP + Bicarbonate + Pyruvate => ADP + H+ + Oxaloacetate + Phosphate in the cytosol. pyruvate carboxylase (EC 6.4.1.1), encoded by COBRAProtein541 [JDM1_RS08925].
- H+ + Oxaloacetate => CO2 + Pyruvate in the cytosol. oxaloacetate decarboxylase (EC 4.1.1.3), encoded by COBRAProtein441 [JDM1_RS04600].
- ATP + H2O + Pyruvate => AMP + 2 H+ + Phosphoenolpyruvate + Phosphate in the cytosol. phosphoenolpyruvate synthase (EC 2.7.9.2), encoded by COBRAProtein609 [JDM1_RS08040].
- H+ + O2 + Phosphate + Pyruvate => Acetyl phosphate + CO2 + Hydrogen peroxide in the cytosol. pyruvate oxidase (EC 1.2.3.3), encoded by COBRAProtein643 [JDM1_RS14415] or COBRAProtein644 [JDM1_RS14425] or COBRAProtein642 [JDM1_RS10615] or COBRAProtein641 [JDM1_RS03545].
- D-Lactate + O2 => Hydrogen peroxide + Pyruvate in the cytosol. D-lactate oxidase (EC 1.13.12.4), encoded by COBRAProtein433 [JDM1_RS01255].
- L-Lactate + O2 => Hydrogen peroxide + Pyruvate in the cytosol. L-lactate oxidase (EC 1.13.12.4), encoded by COBRAProtein434 [JDM1_RS14410].
- L-Malate + Nicotinamide adenine dinucleotide phosphate => CO2 + Nicotinamide adenine dinucleotide phosphate - reduced + Pyruvate in the cytosol. malic enzyme (NADP) (EC 1.1.1.40), encoded by COBRAProtein441 [JDM1_RS04600].

Genes: COBRAProtein22, COBRAProtein21, COBRAProtein52, COBRAProtein9, COBRAProtein11, COBRAProtein427, COBRAProtein430, COBRAProtein428, COBRAProtein429, COBRAProtein431, COBRAProtein433, COBRAProtein434, COBRAProtein441, COBRAProtein541, COBRAProtein43, COBRAProtein44, COBRAProtein42, COBRAProtein41, COBRAProtein546, COBRAProtein545, COBRAProtein543, COBRAProtein544, COBRAProtein609, COBRAProtein632, COBRAProtein643, COBRAProtein644, COBRAProtein642, COBRAProtein641